L-amino-acid:oxygen oxidoreductase (deaminating)
KEGG reaction R01259

Equation
L-Amino acid + H2O + Oxygen <=> 2-Oxo acid + Ammonia + Hydrogen peroxide

Compounds
- H2O (C00001, H2O)
- Oxygen (C00007, O2)
- Ammonia (C00014, NH3)
- Hydrogen peroxide (C00027, H2O2)
- L-Amino acid (C00151, C2H4NO2R)
- 2-Oxo acid (C00161, C2HO3R)

Substrate-product pairs
- L-Amino acid / 2-Oxo acid (RC00025)
- Oxygen / Hydrogen peroxide (RC02755)

Enzymes
- L-amino-acid oxidase (EC 1.4.3.2)

Comment
- general reaction

Cross-references
- RHEA: 13784
